MNXR109543: R05395

Reaction: NADH (MNXM10) + H(+) (MNXM1) + 2,3-dihydroxy-DDT (MNXM5435) = (1S,2S)-DDT-2,3-dihydrodiol (MNXM4161) + NAD(+) (MNXM8)
Mass and charge balanced.
Compounds:
- NADH (MNXM10; chebi:57945), C21H27N7O14P2, charge -2, SMILES NC(=O)C1=CN([C@@H]2O[C@H](COP(=O)([O-])OP(=O)([O-])OC[C@H]3O[C@@H](N4C=NC5=C4N=CN=C5N)[C@H](O)[C@@H]3O)[C@@H](O)[C@H]2O)C=CC1
- H(+) (MNXM1; mnx:PROTON), H, charge 1, SMILES [H+]
- 2,3-dihydroxy-DDT (MNXM5435; chebi:46745), C14H9Cl5O2, charge 0, SMILES OC1=C(O)C(C(C2=CC=C(Cl)C=C2)C(Cl)(Cl)Cl)=CC=C1Cl
- (1S,2S)-DDT-2,3-dihydrodiol (MNXM4161; chebi:46743), C14H11Cl5O2, charge 0, SMILES O[C@@H]1C(Cl)=CC=C(C(C2=CC=C(Cl)C=C2)C(Cl)(Cl)Cl)[C@@H]1O
- NAD(+) (MNXM8; chebi:57540), C21H26N7O14P2, charge -1, SMILES NC(=O)C1=CC=C[N+]([C@@H]2O[C@H](COP(=O)([O-])OP(=O)([O-])OC[C@H]3O[C@@H](N4C=NC5=C4N=CN=C5N)[C@H](O)[C@@H]3O)[C@@H](O)[C@H]2O)=C1
EC numbers: 1.3.1.-

The same reaction in each source database:
- KEGG R05395: cis-2,3-Dihydrodiol 1,1,1-trichloro-2,2-bis(4'-chlorophenyl)ethane + NAD+ <=> 2,3-Dihydroxy-1,1,1-trichloro-2,2-bis(4'-chlorophenyl)ethane + NADH + H+
- ModelSEED rxn03567 (R05395): NAD + cis-2,3-Dihydrodiol DDT = NADH + H+ + 2,3-Dihydroxy DDT
